Pathway: phospholipid metabolism
Organism: Streptococcus pneumoniae serotype 4 (strain ATCC BAA-334 / TIGR4)

Class: Lipid metabolism

Member: Phosphate acyltransferase, gene plsX (SP_0037), UniProt Q97TA6, EC 2.3.1.274
  a fatty acyl-[ACP] + phosphate = an acyl phosphate + holo-[ACP] [RHEA:42292]
  Location: Cytoplasm
  Function: Catalyzes the reversible formation of acyl-phosphate (acyl-PO(4)) from acyl-[acyl-carrier-protein] (acyl-ACP). This enzyme utilizes acyl-ACP as fatty acyl donor, but not acyl-CoA.
  Evidence for the pathway: by sequence model
Member: Glycerol-3-phosphate acyltransferase, gene plsY (SP_0851), UniProt P0A4P9, EC 2.3.1.275
  an acyl phosphate + sn-glycerol 3-phosphate = a 1-acyl-sn-glycero-3-phosphate + phosphate [RHEA:34075]
  Location: Cell membrane; Multi-pass membrane protein
  Function: Catalyzes the transfer of an acyl group from acyl-phosphate (acyl-PO(4)) to glycerol-3-phosphate (G3P) to form lysophosphatidic acid (LPA). This enzyme utilizes acyl-phosphate as fatty acyl donor, but not acyl-CoA or acyl-ACP.
  Evidence for the pathway: by sequence model
